Curated chemical-gene interactions, Comparative Toxicogenomics Database
Organism: organism not stated

Interactions in context:
- the compound binds to and results in decreased activity of TACR1 protein (PMID 11458534, 18441096, 8750923)

Compound: 3-(2-methoxybenzylamino)-2-phenylpiperidine (MeSH C080755)
